A drug

Properties
  Formula: C10H17N3S
  Exact mass: 211.1143
  Mol weight: 211.33

Efficacy
  Antiparkinsonian, Antidepressant, Dopamine receptor agonist

Targets
  DRD2
  DRD3
  DRD4

Pathways of the targets
  Neuroactive ligand-receptor interaction (hsa04080)
  Dopaminergic synapse (hsa04728)
  Parkinson disease (hsa05012)

Class
  Neuropsychiatric agent
  DG01472  Dopamine agonist
  DG01967  Antiparkinson agent

Name of this drug: Pramipexole (USAN/INN)
KEGG drug D05575

Classification
  Anatomical Therapeutic Chemical (ATC) classification > N NERVOUS SYSTEM > N04 ANTI-PARKINSON DRUGS > N04B DOPAMINERGIC AGENTS > N04BC Dopamine agonists > N04BC05 Pramipexole
  Drug groups > Neuropsychiatric agent > DG01472  Dopamine agonist > DG00863  Pramipexole
  Drug groups > Neuropsychiatric agent > DG01967  Antiparkinson agent > DG00863  Pramipexole
  Target-based classification of drugs > G Protein-coupled receptors > Rhodopsin family > Dopamine > DRD2
  Target-based classification of drugs > G Protein-coupled receptors > Rhodopsin family > Dopamine > DRD3
  Target-based classification of drugs > G Protein-coupled receptors > Rhodopsin family > Dopamine > DRD4

Comment
  ATC code: N04BC05
  Chemical structure group: DG00863
  Product (DG00863): D00559<JP/US>

Cross-references
  CAS: 104632-26-0
  PubChem: 47207239
  PDB-CCD: G6L[PDBj]
  LigandBox: D05575
  NIKKAJI: J419.937E
